Candidate Homo sapiens genes, from OCR of the figure and alias matching: BCR, LYN, BTK, SYK, MTOR, CCL3, CCL4
Candidate Mus musculus genes, from OCR of the figure and alias matching: Bcr, Lyn, Btk, Syk, Mtor, Ccl3, Ccl4

Caption: Antigenic stimulation of the BCR recruits CD79a and CD79b, and activates SYK and LYN kinase, resulting in the phosphorylation of cytoplasmic ITAMs on the immunoglobulin domains of the receptor. The ITAM phosphorylation begins a cascade of activation involving BTK and PI3K. Activated BTK promotes the downstream release of intracellular Ca2+ stores and propagation of the BCR signal, resulting in increased proliferation, survival, and avoidance of apoptosis, mediated by the upregulation of transcription factors, including NF-κB.Abbreviations: BCR, B cell receptor signaling pathway; BTK, Bruton’s tyrosine kinase; CD, cluster of differentiation; ITAM, immunoreceptor tyrosine-based activation motif; mTOR, mammalian target of rapamycin; NF-κB, nuclear factor-kappa B; PI3K, phosphoinositide 3′-kinase; PLCγ2, phospholipase C gamma 2; SYK, spleen tyrosine kinase.
Paper: B cell receptor pathway in chronic lymphocytic leukemia: specific role of CC-292. Jon E Arnason, et al. Immunotargets Ther. 2014;3:29-38. PMC4918232, F1
Pathway figure: Antigenic stimulation of the BCR recruits CD79a and CD79b, and activates SYK and LYN kinase, resulting in the phosphorylation of cytoplasmic ITAMs on the immunoglobulin domains of the receptor
